Type: protein
Organism: Homo sapiens

Curated causal relations that act on it:
Ub:E2 (complex: E2 conjugating enzyme, Ubiquitin) up-regulates the activity of [this protein] by ubiquitination.
  Evidence (PMID 34199813; Homo sapiens): The ubiquitination process is mediated sequentially by three classes of enzymes consisting of a Ub-activating enzyme E1, a Ub-conjugating enzyme E2, and a Ub ligase E3. Ub is first activated by E1 in an adenosine 5′-triphosphate (ATP)-dependent manner t

Regulated entity: MARCHF7
Identifier: Q9H992
Protein name: E3 ubiquitin-protein ligase MARCHF7